(S)-allantoin degradation in Desulfitobacterium hafniense (strain DSM 10664 / DCB-2)

Class: Nitrogen metabolism

Sub-pathway: allantoate from (S)-allantoin
Step 1 of 1: Allantoinase, gene allB (Dhaf_1177), UniProt B8G120, EC 3.5.2.5
  (S)-allantoin + H2O = allantoate + H(+) [RHEA:17029]
  Cofactors: Zn(2+)
  Function: Catalyzes the conversion of allantoin (5-ureidohydantoin) to allantoic acid by hydrolytic cleavage of the five-member hydantoin ring.
  Evidence for the pathway: by sequence model
